Organism: Homo sapiens
Source: OmniPath, locational category of intercellular communication

Members (54):
- ACHE, ALPL, ALPP, BCAN, BST1, BST2, CD109, CD14, CD160, CD48, CD55, CD58, CD59, CDH13, CEACAM6, CEACAM8, CNTFR, CNTN1, CNTN3, CPM, DPEP1, EFNA1, EFNA4, EFNA5, FCGR3B, FOLR1, GFRA1, GFRA2, GPC1, GPC4, GPC5, HYAL2, LSAMP, LY6K, LYPD3, MDGA1, MELTF, MSLN, NCAM1, NEGR1, NT5E, NTM, NTNG1, OPCML, PLAUR, PRNP, RECK, RTN4R, SEMA7A, THY1
- ULBP2, ULBP3, VNN1, VNN2

Category: plasma membrane peripheral